BioModels MODEL0912835813: Dempsher1984_ACTH_CortisolSecretion

Publication: PMID 6326602

This a model from the article:
A mechanistic model of ACTH-stimulated cortisol secretion.
Dempsher DP, Gann DS, Phair RD. Am J Physiol 1984 Apr;246(4 Pt 2):R587-96 6326602 ,
Abstract:
Adrenal secretory rates of cortisol and arterial concentrations of adrenocorticotropin (ACTH) were measured in conscious trained dogs subjected to intravenous infusion of ACTH. To investigate the causal relation of ACTH to the secretion of cortisol, a mechanistic mathematical model based on current hypotheses of adrenocortical function was constructed and tested. It is widely believed that ACTH stimulates cortisol secretion through adenosine 3',5'-cyclic monophosphate (cAMP), which provides substrate cholesterol by activating cholesterol ester hydrolase and facilitating transport of cholesterol to the side-chain cleavage enzyme. In addition, cholesterol modulates its own synthesis by inhibiting beta-hydroxy-beta-methylglutaryl (HMG)-CoA reductase in the adrenocortical cell. These and other steps in the biosynthetic reaction sequence were described using differential equations subject to the additional constraints imposed by available measurements of intracellular quantities. The resulting model is consistent with many of the known characteristics of the canine adrenal response to ACTH. In this model, steady-state nonlinearities arise from cooperative binding of cAMP to its receptor protein and saturation of mitochondrial pregnenolone transport. The transient response is dominated by a depletable pool of intracellular free cholesterol. Other inferences based on the model are presented, and a quantifiable cellular basis for increased adrenal sensitivity to ACTH is proposed.
This model was taken from the CellML repository and automatically converted to SBML.
The original model was: Dempsher DP, Gann DS, Phair RD. (1984) - version03
The original CellML model was created by:
Lloyd, Catherine, May
The University of Auckland
The Bioengineering Institute


Rules and equations
- d(cAMP)/dt = Vmsm * Ko * (1 + Kb * ACTH) / (1 + Ka * ACTH + Ko * (1 + Kb * ACTH)) - Vdsm * cAMP / (Kdsm + cAMP)
- d(V)/dt = P * IS - Q * V
- d(W)/dt = T / CHOC - 1 * W * U
- d(CHOC)/dt = V + W + Lmtr * CHOM - Kmtr * CHOC
- d(CHOM)/dt = Kmtr * CHOC + Kbac * CHON + Kcf * CHOL - (Lmtr * CHOM + Kcb * CHOM + Kfor * CHOM)
- d(CHOL)/dt = Kcb * CHOM - Kcf * CHOL
- d(Kmtr)/dt = C * IS - D * Kmtr
- d(Kfor)/dt = R * IS - S * Kfor
- d(CHON)/dt = Kfor * CHOM - (Kbac * CHON + Vm * CHON / (Km + CHON))
- d(PREG)/dt = Vm * CHON / (Km + CHON) - Vmptr * PREG / (Kmptr + PREG)
- d(PRO)/dt = HA * Vmptr * PREG / (Kmptr + PREG) - AH * PRO
- d(HYPR)/dt = AH * PRO - HY * HYPR
- d(CORT)/dt = HY * HYPR - LH * CORT
- ACTH = {12 if time >= 0 and time < 10; 16 if time >= 10 and time < 20; 12 if time >= 20 and time < 35; 16 if time >= 35 and time < 45; otherwise 12}
- IS = K * Crpt * cAMP^n / (Kd^n + cAMP^n)
- LH_CORT = LH * CORT

Parameters
cAMP = 0.95 nmol g; Ko = 0.013; Ka = 0.01 per nanomolar; Kb = 1000 per nanomolar; Kdsm = 10 nmol g; Vmsm = 6 flux; Vdsm = 10 flux; Crpt = 3 nmol g; K = 80; Kd = 2.11 nmol g; n = 4; V = 11.3 flux
P = 0.052 minute 2; Q = 0.042 first order rate constant; W = 10 flux; T = 8 nmol2 min2 g2; U = 0.0015 first order rate constant; CHOC = 532 nmol g; CHOM = 11.3 nmol g; CHOL = 3000 nmol g; Kmtr = 0.446 first order rate constant; C = 6.25 g nmol min2; D = 125 first order rate constant; Kfor = 0.37 first order rate constant
R = 3 g nmol min2; S = 76 first order rate constant; CHON = 3.03 nmol g; PREG = 6.56 nmol g; PRO = 0.64 nmol g; HA = 0.5; HYPR = 0.64 nmol g; CORT = 5.2 nmol g; LH = 0.724 first order rate constant; Lmtr = 1.65 first order rate constant; Kbac = 10 first order rate constant; Kcb = 0.01 first order rate constant
Kcf = 0.00033 first order rate constant; Vm = 1890 flux; Km = 270 nmol g; Vmptr = 500 flux; Kmptr = 150 nmol g; AH = 16.4 first order rate constant; HY = 16.4 first order rate constant